Reactions and enzymes of one metabolic pathway
1. ulvan = 4-deoxy-L-threo-hex-4-enopyranosiduronate-alpha-L-rhamnopyranose 3-sulfate
   enzyme:  (EC 4.2.2)
   note: natural substrates
   ids: MetaCyc RXN-16486
2. 4-deoxy-L-threo-hex-4-enopyranosiduronate-alpha-L-rhamnopyranose 3-sulfate + H2O = 4-deoxy-L-threo-hex-4-enopyranuronate + alpha-L-rhamnopyranose 3-sulfate
   enzyme:  (EC 3.2.1)
   note: natural substrates
   ids: MetaCyc RXN-16487
Gene names in square brackets are Swiss-Prot proteins with that EC number.

Pathway: ulvan degradation (MetaCyc pathway; reactions matched in BKMS-react)